iAM_Pb448: Aminosugar metabolism
Organism: Plasmodium berghei
2 reactions and 2 genes.
The model file names no subsystems; reactions are grouped by the subsystem or pathway that their identifiers have in BiGG, VMH, KEGG or MetaCyc, so a group may be only a fragment of its pathway.

reaction | equation | compartment | EC | gene rule | PMID
HEX10: Hexokinase (D-glucosamine:ATP) | ATP + D-Glucosamine => ADP + D-Glucosamine 6-phosphate + H+ | cytosol | 2.7.1.1, 2.7.1.8 | PBANKA_112290 | -
CHTNASE | Chtn c + 2 H2O => 3 N-Acetyl-D-glucosamine | cytosol | - | PBANKA_080050 | -

Genes: PBANKA_112290, PBANKA_080050